# p-F-HHSiD
Type: synthetic organic

Targets:
1. M1 receptor [CHRM1] (antagonist; pKi 7.1-7.8; human; PMID 12049493, 8759038)
2. M2 receptor [CHRM2] (antagonist; pKi 6.1-6.6; human; PMID 12049493, 8759038)
3. M3 receptor [CHRM3] (antagonist; pKi 7.3-7.9; human; PMID 12049493, 8759038)
4. M3 receptor [Chrm3] (antagonist; pKi 8.0; rat; PMID 1325587)
5. M4 receptor [CHRM4] (antagonist; pKi 7.1-7.5; human; PMID 12049493, 8759038)
6. M5 receptor [CHRM5] (antagonist; pKi 6.3; human; PMID 8759038)